MNXR121183: mRNA N(6)-methyladenine demethylase

Reaction: formaldehyde + CO2 + an adenine in mRNA + succinate = 2-oxoglutarate + an N6-methyladenine in mRNA + O2
Mass and charge balanced.
Compounds:
- formaldehyde (MNXM1364673; chebi:16842), CH2O, charge 0, SMILES [H]C([H])=O
- CO2 (MNXM13; chebi:16526), CO2, charge 0, SMILES O=C=O
- an adenine in mRNA (MNXM164532; metacycM:mRNA-Adenines), C10H11N5O10P2*2, charge -2, SMILES [*]OP(=O)([O-])OC[C@H]1O[C@@H](N2C=NC3=C(N)N=CN=C32)[C@H](O)[C@@H]1OP(=O)([O-])O[*]
- succinate (MNXM25; chebi:30031), C4H4O4, charge -2, SMILES O=C([O-])CCC(=O)[O-]
- 2-oxoglutarate (MNXM1368744; chebi:16810), C5H4O5, charge -2, SMILES O=C([O-])CCC(=O)C(=O)[O-]
- an N6-methyladenine in mRNA (MNXM167062; metacycM:N6-Methyladenine-containing-mRNAs), C11H13N5O10P2*2, charge -2, SMILES [*]OP(=O)([O-])OC[C@H]1O[C@@H](N2C=NC3=C(NC)N=CN=C32)[C@H](O)[C@@H]1OP(=O)([O-])O[*]
- O2 (MNXM735438; chebi:15379), O2, charge 0, SMILES O=O
EC numbers: 1.14.11.53 (mRNA N(6)-methyladenine demethylase)

The same reaction in each source database:
- MetaCyc RXN-17811: an N6-methyladenine in mRNA + 2-oxoglutarate + dioxygen = an adenine in mRNA + formaldehyde + succinate + CO2
